Reaction: H2O + N-(3-(2-Furyl)-acryloyl)-phenylalanyl-phenylalanine <-> Phenylalanine + N-(3-(2-Furyl)-acryloyl)-phenylalanine (SABIO-RK)

Homo sapiens: carboxypeptidase C (EC 3.4.16.5).
  - H2O + N-(3-(2-Furyl)-acryloyl)-phenylalanyl-phenylalanine => N-(3-(2-Furyl)-acryloyl)-phenylalanine + Phenylalanine; pH 5.5, 37 °C; concentration(N-(3-(2-Furyl)-acryloyl)-phenylalanyl-phenylalanine) 5e-05 to 0.001 M, kcat/Km(N-(3-(2-Furyl)-acryloyl)-phenylalanyl-phenylalanine) 4.117e+06 M^-1 s^-1, kcat 246.6 s^-1, Km(N-(3-(2-Furyl)-acryloyl)-phenylalanyl-phenylalanine) 6e-05 M